Reactions and enzymes of one metabolic pathway
- diphthine-ammonia ligase (EC 6.3.1.14) [Homo sapiens DPH6; Mus musculus Dph6; Saccharomyces cerevisiae S288C DPH6]: ATP + Peptide diphthine + Ammonia + H+ <=> AMP + Diphosphate + Peptide diphthamide
   note: natural substrates, protein
   ids: KEGG R03613; MetaCyc DIPHTINE--AMMONIA-LIGASE-RXN; BRENDA BR115
- 2-(3-amino-3-carboxypropyl)histidine synthase (EC 2.5.1.108) [Homo sapiens DPH1; Mus musculus Dph1; Saccharomyces cerevisiae S288C DPH1]: S-adenosyl-L-methionine + L-histidine-[translation elongation factor 2] = S-methyl-5'-thioadenosine + 2-[(3S)-3-amino-3-carboxypropyl]-L-histidine-[translation elongation factor 2]
   note: natural substrates, protein
   ids: MetaCyc RXN-11371; BRENDA BR50668
- diphthine methyl ester synthase (EC 2.1.1.314) [Homo sapiens DPH5; Mus musculus Dph5; Saccharomyces cerevisiae S288C DPH5; Arabidopsis thaliana At4g31790]: 4 S-Adenosyl-L-methionine + Peptide 2-(3-carboxy-3-aminopropyl)-L-histidine <=> 4 S-Adenosyl-L-homocysteine + Peptide diphthine methyl ester
   note: natural substrates, protein
   ids: MetaCyc RXN-15775; BRENDA BR51302
- methylated diphthine methylhydrolase (EC 3.1.1.97) [Homo sapiens DPH7; Mus musculus Dph7; Saccharomyces cerevisiae S288C RRT2]: Peptide diphthine methyl ester + H2O <=> Peptide diphthine + Methanol
   note: natural substrates, protein
   ids: MetaCyc RXN-15776; BRENDA BR51191
Gene names in square brackets are Swiss-Prot proteins with that EC number.

Pathway: diphthamide biosynthesis II (eukaryotes) (MetaCyc pathway; reactions matched in BKMS-react)